Data on one enzyme class from the literature (BRENDA)
Reaction: UDP-glucose + a flavonol 3-O-beta-D-glucoside = UDP + a flavonol 3-O-beta-D-glucosyl-(1->2)-beta-D-glucoside

Reaction and mechanism:
- UDP-glucose + a flavonol 3-O-beta-D-glucoside = UDP + a flavonol 3-O-beta-D-glucosyl-(1->2)-beta-D-glucoside (one of three specific glucosyltransferases in pea, Pisum sativum, that successively add a beta-D-glucosyl group first to O-3 of kaempferol, and then to O-2 of the previously added glucosyl group giving the 3-O-sophoroside and then the 3-O-sophorotrioside, see also EC 2.4.1.91, flavonol 3-O-glucosyltransferase and EC 2.4.1.240, flavonol-3-O-glycoside glucosyltransferase, TDP-glucose can replace UDP-glucose as the glucose donor but the reaction proceeds more slowly); Pisum sativum [Shute 1979]

Natural substrates and products:
- involved in the biosynthesis of flavonol triglucosides; Pisum sativum [Shute 1979]
- one of three glucosyl transferases involved in the biosynthesis of flavonol-3-triglucosides; Pisum sativum [Jourdan 1982]

Substrates and products:
- glucosylation of kaempferol and quercetin in the 3-position to form the 3-O-triglucoside, reaction proceeds from the aglycone via the mono- and diglucoside intermediates, this reaction sequence is probably associated with three distinct enzyme activities; Pisum sativum [Shute 1979]
- no glucosylation of pelargonidin, naringenin, naringin and p-coumaric acid by the three flavonol:glucosyltransferases, not: ADP-glucose, GDP-glucose, kaempferol, kaempferol diglucoside, quercetin-3-rutinoside, quercetin-3-rhamnoside; Pisum sativum [Jourdan 1982]
- the enzyme of cultivar Nezumisaya shows a broad activity for kaempferol/quercetin 3-O-glucoside/galactoside derivatives but does not glucosylate kaempferol 3-O-rhamnosyl-(1->4)-[rhamnosyl-(1->6)-glucoside] and 3-O-rhamnosyl-(1->4)-[glucosyl-(1->6)-glucoside]; Glycine max [Di 2015]
- TDP-glucose + a flavonol 3-O-beta-D-glucoside -> TDP + a flavonol 3-O-beta-D-glucosyl-(1-2)-beta-D-glucoside (3fold lower rate than with UDP-glucose as glucosyl donor); Pisum sativum [Jourdan 1982]
- UDP-glucose + a flavonol 3-O-beta-D-glucoside -> UDP + a flavonol 3-O-beta-D-glucosyl-(1-2)-beta-D-glucoside (highly specific enzyme, specific for flavonol-3-O-monoglucosides, 3fold higher rate than with TDP-glucose as glucosyl donor); Pisum sativum [Jourdan 1982]
- UDP-glucose + a flavonol 3-O-beta-D-glucoside -> UDP + a flavonol 3-O-beta-D-glucosyl-(1->2)-beta-D-glucoside; Glycine max [Di 2015]
- UDP-glucose + kaempferol 3-O-beta-D-glucoside -> UDP + kaempferol 3-O-beta-D-glucosyl-(1-2)-beta-D-glucoside (best substrate); Pisum sativum [Jourdan 1982]
- UDP-glucose + kaempferol 3-O-beta-D-glucoside -> UDP + kaempferol 3-O-beta-D-glucosyl-(1-2)-beta-D-glucoside (glucosylates kaempferol monoglucoside and quercetin monoglucoside equally); Pisum sativum [Shute 1979]
- UDP-glucose + kaempferol 3-O-glucoside -> UDP + kaempferol 3-O-sophoroside (activity of the enzyme from cultivar Harosoy); Glycine max [Di 2015]
- UDP-glucose + myricetin 3-O-beta-D-glucoside -> UDP + myricetin 3-O-beta-D-glucosyl-(1-2)-beta-D-glucoside (50% of the activity with kaempferol 3-O-beta-D-glucoside); Pisum sativum [Jourdan 1982]
- UDP-glucose + pelargonidin 3-O-beta-D-glucoside -> UDP + pelargonidin 3-O-beta-D-glucosyl-(1-2)-beta-D-glucoside (2% of the activity with kaempferol 3-O-beta-D-glucoside); Pisum sativum [Jourdan 1982]
- UDP-glucose + quercetin 3-O-beta-D-glucoside -> UDP + quercetin 3-O-beta-D-glucosyl-(1-2)-beta-D-glucoside (62% of the activity with kaempferol 3-O-beta-D-glucoside); Pisum sativum [Jourdan 1982]
- UDP-glucose + quercetin 3-O-beta-D-glucoside -> UDP + quercetin 3-O-beta-D-glucosyl-(1-2)-beta-D-glucoside (glucosylates kaempferol monoglucoside and quercetin monoglucoside equally); Pisum sativum [Shute 1979]

Cofactors:
- no cofactor requirement; Pisum sativum [Jourdan 1982]

Metals and ions:
- not activated by divalent cations, 0.1-10 mM; Pisum sativum [Jourdan 1982]

Inhibitors (-):
- not inhibited by divalent cations, 0.1-10 mM, EDTA, EGTA, no substrate inhibition; Pisum sativum [Jourdan 1982]
- UDP (product inhibition, 1.75 mM, 50% inhibition); Pisum sativum [Jourdan 1982]

KM:
- 0.004 mM for kaempferol 3-O-beta-D-glucoside (pH 7.3, 30°C); Pisum sativum [Jourdan 1982]
- 0.64 mM for UDP-glucose (pH 7.3, 30°C); Pisum sativum [Jourdan 1982]

Function:
- flavonol glycoside compositions of cultivars Harosoy and Nezumisaya, overview; Glycine max [Di 2015]
- evolution (glycosyltransferases are classified into at least 96 families, the family 1 glycosyltransferase, referred to as UDP glycosyltransferases (UGTs), comprise the largest group in plants. UGTs catalyze the transfer of a glycosyl moiety from UDP sugars to a wide range of acceptor molecules including flavonoids); Glycine max [Di 2015]

Source tissue:
- leaf; Glycine max [Di 2015]
- leaf (young leaf tissues have much higher levels of glucosyltransferase activity than the petioles and internodes); Pisum sativum [Shute 1979]
- seedling (light-grown, one week old); Pisum sativum [Jourdan 1982]
- seedling (young, light-grown, much higher levels of glucosyltransferase activity in young leaf tissues than in petioles and internodes); Pisum sativum [Shute 1979]

Variants:
- recombinant inbred lines are developed from a cross between cultivars Nezumisaya and Harosoy; Glycine max [Di 2015]

pH optimum:
- 7.3 (assay at); Pisum sativum [Shute 1979]
- 8-9 (0.2 M glycine-NaOH buffer, lower activity in 0.2 M Tris-HCl buffer); Pisum sativum [Jourdan 1982]

Temperature optimum:
- 30 °C (assay at); Pisum sativum [Jourdan 1982, Shute 1979]

Storage:
- -15°C or room temperature, partially purified enzyme, 36 h, 80% loss of activity; Pisum sativum [Jourdan 1982]
- 4°C, 2 weeks, stable; Pisum sativum [Jourdan 1982]

Cloning:
- gene Fg3 or GmF3G2''Gt in the molecular linkage group C2, chromosome 6, DNA and amino acid sequence determination and analysis, genotyping, unrooted molecular phylogenetic tree; Glycine max [Di 2015]

Purification:
- 331fold, separation of three distinct flavonol:glucosyltransferases; Pisum sativum [Jourdan 1982]

Enzyme: EC 2.4.1.239: flavonol-3-O-glucoside glucosyltransferase.
Class: Transferases > Glycosyltransferases > Hexosyltransferases
Synonyms: flavonol 3-O-glucoside/galactoside (1->2) glucosyltransferase, GmF3G2''Gt, UDP-glucose:glucosyltransferase, UGT79B30
KEGG pathways: Anthocyanin biosynthesis; Biosynthesis of secondary metabolites; Flavone and flavonol biosynthesis
MetaCyc pathways: anthocyanidin sophoroside metabolism; kaempferol glycoside biosynthesis (Arabidopsis); kaempferol triglucoside biosynthesis; quercetin glycoside biosynthesis (Arabidopsis); quercetin triglucoside biosynthesis; superpathway of anthocyanin biosynthesis (from pelargonidin 3-O-glucoside)
Protein:
- var. Alaska; Pisum sativum [Jourdan 1982, Shute 1979]
- FG3 (I1KEV6) (cultivars Nezumisaya and Harosoy, gene Fg3); Glycine max [Di 2015]
Names used:
- flavonol 3-O-glucoside/galactoside (1->2) glucosyltransferase; Glycine max [Di 2015]
- GmF3G2''Gt; Glycine max [Di 2015]
- UDP-glucose:glucosyltransferase; Pisum sativum [Jourdan 1982]
- UGT79B30; Glycine max [Di 2015]

References:
[Jourdan 1982] Jourdan, P.S.; Mansell, R.L. Isolation and partial characterization of three glucosyl transferases involved in the biosynthesis of flavonol triglucosides in Pisum sativum L (1982), Arch. Biochem. Biophys., 213, 434-443.
[Shute 1979] Shute, J.L.; Jourdan, P.S.; Mansell, R.L. UDP-glucose:glucosyltransferase activity involved in the biosynthesis of flavonol triglucosides in Pisum sativum L. seedlings (1979), Z. Naturforsch. C, 34, 738-741.
[Di 2015] Di, S.; Yan, F.; Rodas, F.R.; Rodriguez, T.O.; Murai, Y.; Iwashina, T.; Sugawara, S.; Mori, T.; Nakabayashi, R.; Yonekura-Sakakibara, K.; Saito, K.; Takahashi, R. Linkage mapping, molecular cloning and functional analysis of soybean gene Fg3 encoding flavonol 3-O-glucoside/galactoside (1->2) glucosyltransferase (2015), BMC Plant Biol., 15, 126.